Reaction: diphosphate + AMP + Saturated-Fatty-Acyl-ACPs = ATP + ACP + a 2,3,4-saturated fatty acid
Not balanced or not checked.
Compounds:
- diphosphate (MNXM11; chebi:33019), HO7P2, charge -3, SMILES [H]OP(=O)([O-])OP(=O)([O-])[O-]
- AMP (MNXM728294; chebi:456215), C10H12N5O7P, charge -2, SMILES NC1=NC=NC2=C1N=CN2[C@@H]1O[C@H](COP(=O)([O-])[O-])[C@@H](O)[C@H]1O
- Saturated-Fatty-Acyl-ACPs (MNXM739118; seedM:cpd28167), C18H31N3O9PS*3, charge 0, SMILES [*]CCCC(=O)SCCNC(=O)CCNC(=O)[C@H](O)C(C)(C)COP(=O)([O-])OC[C@H]([NH2+][*])C([*])=O
- ATP (MNXM3; chebi:30616), C10H12N5O13P3, charge -4, SMILES NC1=NC=NC2=C1N=CN2[C@@H]1O[C@H](COP(=O)([O-])OP(=O)([O-])OP(=O)([O-])[O-])[C@@H](O)[C@H]1O
- ACP (MNXM740696; seedM:cpd11493)
- a 2,3,4-saturated fatty acid (MNXM89698; chebi:71627), C4H6O2*, charge -1, SMILES [*]CCCC(=O)[O-]

The same reaction in each source database:
- ModelSEED: ATP + ACP + CPD66-39 = PPi + AMP + Saturated-Fatty-Acyl-ACPs

Names: Long-chain-fatty-acid--acyl-carrier protein ligase

Source identifiers: ModelSEED rxn42697
MetaNetX MNXR184756
